SEED subsystem: Fatty Acid Biosynthesis FASII

A scenario is the conversion of a defined substrate into a defined product. Each reaction list is pooled over the scenarios named above it and their alternative paths, so a single conversion may use only some of its reactions.

Scenario: AcetylCoA to MalonylCoA
  NAD + Butyryl-ACP <=> NADH + 2 H+ + But-2-enoyl-[acyl-carrier protein] (EC 1.3.1.9, 2.3.1.86)
  NAD + Myristoyl-ACP <=> NADH + 2 H+ + (2E)-Tetradecenoyl-[acp] (EC 1.3.1.9, 2.3.1.86)
  NAD + Dodecanoyl-ACP <=> NADH + 2 H+ + (2E)-Dodecenoyl-[acp] (EC 1.3.1.9, 2.3.1.86)
  NAD + Octanoyl-ACP <=> NADH + H+ + (2E)-Octenoyl-[acp] (EC 1.3.1.9, 2.3.1.86)
  NAD + Hexanoyl-ACP <=> NADH + H+ + (2E)-Hexenoyl-[acp] (EC 1.3.1.9, 2.3.1.86)
  NAD + Decanoyl-ACP <=> NADH + 2 H+ + (2E)-Decenoyl-[acp] (EC 1.3.1.9, 2.3.1.86)
  NAD + hexadecanoyl-acp <=> NADH + H+ + (2E)-Hexadecenoyl-[acp] (EC 1.3.1.9, 2.3.1.86)
  (R)-3-Hydroxybutanoyl-[acyl-carrier protein] <=> H2O + But-2-enoyl-[acyl-carrier protein] (EC 4.2.1.58)
  D-3-Hydroxyhexanoyl-[acp] <=> H2O + (2E)-Hexenoyl-[acp] (EC 2.3.1.85, 2.3.1.86, 4.2.1.58)
  D-3-Hydroxydodecanoyl-[acp] <=> H2O + (2E)-Dodecenoyl-[acp] (EC 2.3.1.85, 2.3.1.86, 4.2.1.58)
  2 H+ + R-3-hydroxypalmitoyl-acyl-carrierprotein- <=> H2O + (2E)-Hexadecenoyl-[acp] (EC 2.3.1.85, 2.3.1.86, 4.2.1.61)
  (R)-3-Hydroxydecanoyl-[acyl-carrier protein] <=> H2O + H+ + (2E)-Decenoyl-[acp] (EC 2.3.1.85, 2.3.1.86, 4.2.1.58)
  (R)-3-Hydroxyoctanoyl-[acyl-carrier protein] <=> H2O + (2E)-Octenoyl-[acp] (EC 2.3.1.85, 2.3.1.86, 4.2.1.58)
  HMA <=> H2O + (2E)-Tetradecenoyl-[acp] (EC 2.3.1.85, 2.3.1.86, 4.2.1.59)
  NADP + 2 H+ + R-3-hydroxypalmitoyl-acyl-carrierprotein- <=> NADPH + 3-oxohexadecanoyl-acp (EC 1.1.1.100, 2.3.1.85, 2.3.1.86)
  NADP + D-3-Hydroxyhexanoyl-[acp] <=> NADPH + 3-Oxohexanoyl-[acp] (EC 1.1.1.100, 2.3.1.85, 2.3.1.86)
  NADP + (R)-3-Hydroxydecanoyl-[acyl-carrier protein] <=> NADPH + H+ + 3-oxodecanoyl-acp (EC 1.1.1.100, 2.3.1.85, 2.3.1.86)
  NADP + (R)-3-Hydroxybutanoyl-[acyl-carrier protein] <=> NADPH + Acetoacetyl-ACP (EC 1.1.1.100, 2.3.1.85, 2.3.1.86)
  NADP + D-3-Hydroxydodecanoyl-[acp] <=> NADPH + 3-oxododecanoyl-acp (EC 1.1.1.100, 2.3.1.85, 2.3.1.86)
  NADP + (R)-3-Hydroxyoctanoyl-[acyl-carrier protein] <=> NADPH + H+ + 3-oxooctanoyl-acp (EC 1.1.1.100, 2.3.1.85, 2.3.1.86)
  NADP + HMA <=> NADPH + 3-oxotetradecanoyl-acp (EC 1.1.1.100, 2.3.1.85, 2.3.1.86)
  Acetyl-CoA + ACP <=> CoA + Acetyl-ACP (EC 2.3.1.179, 2.3.1.180, 2.3.1.38)
  Malonyl-acyl-carrierprotein- + Acetyl-ACP <=> CO2 + Acetoacetyl-ACP + ACP (EC 2.3.1.179, 2.3.1.180, 2.3.1.41)
  NADP + Myristoyl-ACP <=> NADPH + 2 H+ + (2E)-Tetradecenoyl-[acp] (EC 1.3.1.10, 2.3.1.85)
  NADP + Octanoyl-ACP <=> NADPH + H+ + (2E)-Octenoyl-[acp] (EC 1.3.1.10, 1.3.1.39, 2.3.1.85)
  NADP + Butyryl-ACP <=> NADPH + 2 H+ + But-2-enoyl-[acyl-carrier protein] (EC 1.3.1.10)
  NADP + hexadecanoyl-acp <=> NADPH + H+ + (2E)-Hexadecenoyl-[acp] (EC 1.3.1.10, 2.3.1.85)
  NADP + Dodecanoyl-ACP <=> NADPH + 2 H+ + (2E)-Dodecenoyl-[acp] (EC 1.3.1.10, 1.3.1.39, 2.3.1.85)
  NADP + Decanoyl-ACP <=> NADPH + 2 H+ + (2E)-Decenoyl-[acp] (EC 1.3.1.10, 2.3.1.85)
  NADP + Hexanoyl-ACP <=> NADPH + H+ + (2E)-Hexenoyl-[acp] (EC 1.3.1.10, 1.3.1.39, 2.3.1.85)
  H+ + Malonyl-CoA + ACP <=> CoA + Malonyl-acyl-carrierprotein- (EC 2.3.1.39, 2.3.1.85, 2.3.1.86)
  Octanoyl-ACP + Malonyl-acyl-carrierprotein- <=> CO2 + 3-oxodecanoyl-acp + ACP (EC 2.3.1.179, 2.3.1.180, 2.3.1.41)
  H2O + ACP <=> 2 H+ + Phosphopantetheine + apo-ACP (EC 3.1.4.14)
  CoA + apo-ACP <=> Adenosine 3-5-bisphosphate + ACP (EC 2.7.8.-, 2.7.8.7)
  Myristoyl-ACP + Malonyl-acyl-carrierprotein- <=> CO2 + 3-oxohexadecanoyl-acp + ACP (EC 2.3.1.179, 2.3.1.180, 2.3.1.41)
  Dodecanoyl-ACP + Malonyl-acyl-carrierprotein- <=> CO2 + 3-oxotetradecanoyl-acp + ACP (EC 2.3.1.179, 2.3.1.180, 2.3.1.41)
  Butyryl-ACP + Malonyl-acyl-carrierprotein- <=> CO2 + 3-Oxohexanoyl-[acp] + ACP (EC 2.3.1.179, 2.3.1.180, 2.3.1.41)
  Decanoyl-ACP + Malonyl-acyl-carrierprotein- <=> CO2 + 3-oxododecanoyl-acp + ACP (EC 2.3.1.179, 2.3.1.180, 2.3.1.41)
  H+ + Hexanoyl-ACP + Malonyl-acyl-carrierprotein- <=> CO2 + 3-oxooctanoyl-acp + ACP (EC 2.3.1.179, 2.3.1.180, 2.3.1.41)
  ATP + H2CO3 + Holo-[carboxylase] <=> ADP + Phosphate + H+ + Carboxybiotin-carboxyl-carrier protein (EC 6.3.4.14)
  Acetyl-CoA + Carboxybiotin-carboxyl-carrier protein <=> Malonyl-CoA + Holo-[carboxylase] (EC 6.4.1.2)